# FeGP 6-carboxymethyl-5-methyl-4-hydroxypyridin-2-ol 3-C-methyltransferase
KEGG ortholog K28008
Symbol: hcgC
EC: 2.1.1.400

## Functional classification
KEGG Orthology (KO) > Not Included in Pathway or Brite > Unclassified: metabolism > Enzymes with EC numbers
Enzymes > 2. Transferases > 2.1  Transferring one-carbon groups > 2.1.1  Methyltransferases > 2.1.1.400  6-carboxymethyl-5-methyl-4-hydroxypyridin-2-ol 3-C-methyltransferase

## Cross-references
COG: COG4017

## References
Arriaza-Gallardo FJ et al. The Function of Two Radical-SAM Enzymes, HcgA and HcgG, in the Biosynthesis of the [Fe]-Hydrogenase Cofactor. Angew Chem Int Ed Engl 61:e202213239 (2022) doi:10.1002/anie.202213239
Arriaza-Gallardo FJ et al. [Fe]-Hydrogenase, Cofactor Biosynthesis and Engineering. Chembiochem 24:e202300330 (2023) doi:10.1002/cbic.202300330
Fujishiro T et al. Identification of HcgC as a SAM-Dependent Pyridinol Methyltransferase in [Fe]-Hydrogenase Cofactor Biosynthesis. Angew Chem Int Ed Engl 55:9648-51 (2016) doi:10.1002/anie.201604352
Schaupp S et al. In Vitro Biosynthesis of the [Fe]-Hydrogenase Cofactor Verifies the Proposed Biosynthetic Precursors. Angew Chem Int Ed Engl 61:e202200994 (2022) doi:10.1002/anie.202200994
